Vecabrutinib succinate (USAN)
KEGG drug D11502

[Properties]
- Formula: C22H24ClF4N7O2. C4H6O4
- Exact mass: 647.1882
- Mol weight: 648.00

[Efficacy]
- Antineoplastic, Bruton's tyrosine kinase inhibitor

[Targets]
- BTK

[Pathways of the targets]
- Platelet activation (hsa04611)
- B cell receptor signaling pathway (hsa04662)

[Class]
- Antineoplastic
- DG01918  Tyrosine kinase inhibitor
- DG02022  BTK inhibitor

[Classification]
- Drug groups > Antineoplastic > DG01918  Tyrosine kinase inhibitor > DG02022  BTK inhibitor > DG03023  Vecabrutinib
- Target-based classification of drugs > Protein kinases > Non-receptor tyrosine kinases > TEC family > BTK

[Comment]
- Chemical structure group: DG03023

[Cross-references]
- CAS: 1947403-49-7
- PubChem: 384585478
